SynGO synapse annotation of Ngfr
Organism: Mus musculus
Type: Gene Ontology causal activity model
Rationale: By ultrastructure studies, authors find that the absence of p75NTR results in a significant reduction in the number of synaptic vesicles and active zones, as well as in the density of the readily releasable pool (RRP) of vesicles. 20/01/2021 Dnyanada: The paper shows that p75NTR KO leads to a reduction in the number of SV/AZ/RRPs, however, simply based on ultrastructural data, it is difficult to attribute the consequence of this on synaptic BP. Hence, a generic term "presynaptic modulation of chemical synaptic transmission" was chosen.. Experimental description: The C57BL/6 J strain B6.129S4-Ngfrtm1Jae/J p75NTR-/- mice and their control pairs were purchased from The Jackson Laboratory (Sacramento, California, USA).
Gene products: Ngfr

Annotated activities:
1. activity of Ngfr [PMID 31514753]
   part of: presynaptic modulation of chemical synaptic transmission (occurs in neuromuscular junction) [PMID 31514753]